Pathway figure: Differential involvement of IKKB/NFKB signaling in neurons of the hypothalamic arcuate nucleus in the pathogenesis of obesity and hypertension
Paper: InFlaming Hypothalamic Neurons Raises Blood Pressure. Kamal Rahmouni, et al. Cell Metab. ;14(1):3-4. PMC3131053, F1
Possible Homo sapiens genes, matched automatically to the figure's text: NPY, AGRP, POMC

Caption: Differential involvement of IKKβ/NF-κB signaling in neurons of the hypothalamic arcuate nucleus in the pathogenesis of obesity and hypertension. There are two key neuronal populations in the arcuate nucleus; the proopiomelanocortin (POMC) neurons and the neuropeptide Y (NPY) neurons which also express agouti related protein (AgRP). IKKβ/NF-κB axis in the orexigenic NPY/AgRP neurons is required for the development of diet-induced obesity. On the other hand, IKKβ/NF-κB axis in the POMC neurons mediates the obesity-associated hypertension via activation of the sympathetic nervous system (SNS). The inset shows the pathway for IKKβ/NF-κB signaling which leads to the modulation of gene expression. Under basal conditions, inactive NF-κB resides in the cytoplasm bound to the inhibitory protein IKBα. Phosphorylation of IKBα causes it to be released from NF-κB, ubiquitinated and degraded in the proteasome. The phosphorylation of IKBα is facilitated by the IκB kinase IKKβ, which is itself activated via serine phosphorylation in response to activation of cell surface receptors such as IL-1β, TNFα, the toll-like receptors, or in response to reactive oxygen species. Free of IKB, NF-κB can then translocate to the nucleus where it modulates the transcription of its target genes.
